IFI35 (interferon-induced protein 35)
Signalling relations curated in SPIKE. Organism: Homo sapiens.

Interacts with: MAPK1 (Y2H) [PMID 18624398]; PLEKHO1 (Y2H) [PMID 18624398]